The pathways of ceramide metabolism examined in relation to insulin sensitivity
Ceramide and Insulin Resistance: How Should the Issue Be Approached?. Jan Górski. Diabetes. 2012 Dec;61(12):3081-3083. PMC3501848, F1

The pathways of ceramide metabolism examined in relation to insulin sensitivity. A: De novo synthesis. B: Deacylation. C: Phosphorylation of sphingosine (the work of Bruce et al. []). D: Hydrolysis of sphingomyelin. E: Conversion to glucosylceramide. F: Phosphorylation. De novo synthesis pathway is distinguished since it supplies all pathways of sphingolipid metabolism with ceramide.
